# C2CD5
Type: protein
Organism: Homo sapiens
Identifier: Q86YS7
Protein name: C2 domain-containing protein 5

Curated causal relations that act on it:
- AKT2 (RAC-beta serine/threonine-protein kinase) up-regulates the activity of C2CD5 by phosphorylation at Ser197 (EARQRLIsLMSGELQ).
  Evidence (PMID 21907143; Homo sapiens): MS analysis of an HA-CDP138 sample from the in vitro kinase assay revealed that active Akt2 induces CDP138 phosphorylation at serine (Ser)197, which lies within a consensus Akt substrate motif RQRLIS 197 ( xref ).